cutin biosynthesis

Source: MetaCyc pathway diagram

Processes:
1. palmitoyl-CoA + H2O => coenzyme A + H+ + palmitate
   catalysed by: ZAP128 [mitochondrial matrix]; lauroyl-CoA thioesterase [multifunctional]; acyl-CoA thioesterase 1, cytosolic; AT1G68890 [chloroplast]; acyl-CoA thioesterase 4, proxisomal [peroxisome]
2. palmitate + a reduced [NADPH-hemoprotein reductase] + O2 => H2O + an oxidized [NADPH-hemoprotein reductase] + 16-hydroxypalmitate
   catalysed by: long-chain fatty acid ω-hydroxylase; Lcr
3. NADP+ + 16-hydroxypalmitate => H+ + NADPH + 16-oxo-palmitate
   catalysed by: AT1G72970
4. 16-oxo-palmitate + H2O + NADP+ => hexadecanedioate + NADPH + 2 H+
5. oleoyl-CoA + H2O => coenzyme A + H+ + oleate
   catalysed by: ZAP128 [mitochondrial matrix]; lauroyl-CoA thioesterase [multifunctional]; acyl-CoA thioesterase 1, cytosolic; acyl-CoA thioesterase 4, proxisomal [peroxisome]
6. a hydroperoxy-fatty-acyl-[lipid] + oleate => 9,10-epoxystearate + a hydroxy-fatty-acyl-[lipid]
   catalysed by: fatty acid peroxygenase (fatty acid hydroperoxide-dependent)
7. O2 + 9,10-epoxystearate + NADPH + H+ => 9,10-epoxy-18-hydroxystearate + H2O + NADP+
   catalysed by: long-chain fatty acid ω-hydroxylase
8. oleate + a reduced [NADPH-hemoprotein reductase] + O2 => H2O + an oxidized [NADPH-hemoprotein reductase] + 18-hydroxyoleate
   catalysed by: Lcr; long-chain fatty acid ω-hydroxylase; CYP86A1 [endoplasmic reticulum]
9. a hydroperoxy-fatty-acyl-[lipid] + 18-hydroxyoleate => a hydroxy-fatty-acyl-[lipid] + 9,10-epoxy-18-hydroxystearate
   catalysed by: fatty acid peroxygenase (fatty acid hydroperoxide-dependent)
10. 9,10-epoxy-18-hydroxystearate + H2O => 9,10,18-trihydroxystearate
   catalysed by: fatty acid epoxide hydrolase
11. coenzyme A + ATP + 16-hydroxypalmitate => AMP + diphosphate + 16-hydroxypalmitoyl-CoA
   catalysed by: 16-hydroxypalmitoyl-CoA synthetase
12. H+ + 16-hydroxypalmitoyl-CoA + NADPH + O2 => H2O + 10,16-dihydroxypalmitoyl-CoA + NADP+
13. NADP+ + 18-hydroxyoleate => NADPH + 18-oxo-oleate + H+
   catalysed by: AT1G72970; ω-hydroxyacid dehydrogenase
14. H2O + 18-oxo-oleate + NADP+ => NADPH + 2 H+ + α,ω-9Z-octadecenedioate
15. H2O + 9,10-epoxystearate => (9R,10S)-dihydroxystearate
   catalysed by: fatty acid epoxide hydrolase
16. H+ + (9R,10S)-dihydroxystearate + NADPH + O2 => H2O + 9,10,18-trihydroxystearate + NADP+
   catalysed by: long-chain fatty acid ω-hydroxylase

Identifier: PWY-321
